1'-hydroxyestragole
Rattus norvegicus, Comparative Toxicogenomics Database, MeSH C014037

Effects on cell and tissue processes:
- 4-nitrophenol inhibits the reaction [[[Dexamethasone results in increased hepatocyte differentiation] promotes the reaction [Dexamethasone results in increased susceptibility to 1'-hydroxyestragole]] which results in increased cellular response to DNA damage stimulus], in Hepatocytes, Cell Line (PMID 26739637)
- [[Dexamethasone results in increased hepatocyte differentiation] promotes the reaction [Dexamethasone results in increased susceptibility to 1'-hydroxyestragole]] which results in increased cellular response to DNA damage stimulus, in Hepatocytes, Cell Line (PMID 26739637)
- Pentachlorophenol inhibits the reaction [[[Dexamethasone results in increased hepatocyte differentiation] promotes the reaction [Dexamethasone results in increased susceptibility to 1'-hydroxyestragole]] which results in increased cellular response to DNA damage stimulus], in Hepatocytes, Cell Line (PMID 26739637)
- Quercetin inhibits the reaction [[[Dexamethasone results in increased hepatocyte differentiation] promotes the reaction [Dexamethasone results in increased susceptibility to 1'-hydroxyestragole]] which results in increased cellular response to DNA damage stimulus], in Hepatocytes, Cell Line (PMID 26739637)
- [Dexamethasone results in increased hepatocyte differentiation] promotes the reaction [Dexamethasone results in increased susceptibility to 1'-hydroxyestragole], in Hepatocytes, Cell Line (PMID 26739637)
